Curated chemical-gene interactions, Comparative Toxicogenomics Database
Organism: Palaemon pugio

The compound results in increased expression of protein:
- CYP2E1, HSP70 (PMID 14961354)

Compound: Atrazine (MeSH D001280)
